Pathway: D-erythroascorbate biosynthesis
Organism: Kluyveromyces lactis (strain ATCC 8585 / CBS 2359 / DSM 70799 / NBRC 1267 / NRRL Y-1140 / WM37) (Yeast) (Candida sphaerica)

Class: Cofactor biosynthesis

Sub-pathway: dehydro-D-arabinono-1,4-lactone from D-arabinose
Step 2 of 2: D-arabinono-1,4-lactone oxidase, gene ALO1 (KLLA0C16896g), UniProt Q6CSY3, EC 1.1.3.37
  D-arabinono-1,4-lactone + O2 = dehydro-D-arabinono-1,4-lactone + H2O2 + H(+) [RHEA:23756]
  Cofactors: FAD
  Location: Mitochondrion membrane
